acetate and ATP formation from acetyl-CoA I

Organism: Escherichia coli K-12 MG1655
Source: EcoCyc 27.1

Identifier: PWY0-1312
Synonyms: acetic acid formation from acetyl-CoA I; phosphotransacetylase (Pta)-acetate kinase (AckA); Pta-AckA
Pathway class: Acetate Formation
Part of: pyruvate fermentation to acetate IV; superpathway of acetate utilization and formation
Evidence: experimental
References: PMID 18600733, 7765811, 7765717

Summary:
Acetate plays multiple roles in the metabolism of E. coli. In the absence of other substrates, acetate can serve as a total source of carbon and energy (see acetate conversion to acetyl-CoA).

During sugar fermentation (under anaerobic conditions), acetate is produced and excreted into the medium (by a mechanism that is not yet clearly established) as a major fermentation product.

Acetate is also produced during aerobic growth in the presence of glucose. Again, acetate is excreted in significant amounts into the medium, usually to be utilized later, when glucose is depleted.

The ack-pta pathway, which is constitutively expressed, can operate in both directions, and participates in both the aerobic utilization of acetate and in its production (both aerobically and anaerobically).

Review: Clark, D.P. and John E. Cronan. EcoSal module 3.4.4; [PMID 30967470]

Steps:
1. phosphate + acetyl-CoA <=> acetyl phosphate + coenzyme A (EC 2.3.1.8; PHOSACETYLTRANS-RXN)
   enzyme: phosphate acetyltransferase, encoded by eutD (b2458); activated by pyruvate; Km acetyl phosphate 311.7 µM, coenzyme A 32.7 µM, acetyl-CoA 9.5 µM; evidence: experimental, PMID 21046341. Note: The acetyl-phosphate forming reaction is catalyzed at nearly 4-times lower rates that the acetyl-CoA forming reaction; however, differences in Km result in similar catalytic efficiency in both directions [PMID 21046341].
   enzyme: phosphate acetyltransferase, encoded by pta (b2297); activated by phosphoenolpyruvate, pyruvate; inhibited by ADP (noncompetitive), phosphoenolpyruvate, NADH (noncompetitive), ATP (noncompetitive), NADPH (noncompetitive), pyruvate, GTP, CTP, UTP, ITP, ADP-D-ribose; Km acetyl phosphate 900 µM, coenzyme A 67.2 µM, acetyl-CoA 44.9 µM, phosphate 2100 µM; evidence: experimental, PMID 21941, 6259116, 13535743, 20236319. Note: Purification and extensive characterization of the enzyme was reported from E. coli B [PMID 4312205, 4903502, 4305270].   The enzyme from E. coli K-12 has only recently been purified and characterized. The enzyme has an eight-fold lower kcat value for the acetylphosphate forming reaction. Km values for CoA and acetyl-CoA are S0.5 values rather than true Km values due to sigmoidal kinetics. Both pyruvate and phosphoenolpyruvate activate the enzyme in the direction of acetylphosphate synthesis and inhibit the enzyme in the direction of acetyl-CoA synthesis. The inhibitory effect of ATP and NADH is reversed in the presence of pyruvate or PEP [PMID 20236319].
2. acetyl phosphate + ADP <=> acetate + ATP (EC 2.7.2.15, 2.7.2.1; ACETATEKIN-RXN)
   enzyme: acetate kinase, encoded by ackA (b2296); cofactors: Mg2+; inhibited by p-chloromercuribenzoate; evidence: experimental, PMID 185218. Note: Purification of the enzyme was first described from E. coli strain 4157 [PMID 13221579].
   enzyme: acetate kinase, encoded by purT (b1849); Km ATP 77.4 µM, acetate 3680 µM; evidence: experimental, PMID 8117714. Note: The kinetic parameters shown here were determined at pH 8.0 [PMID 8117714].

Genes (4): eutD, pta, ackA, purT
